EC 1.2.1.75: malonyl-CoA reductase (malonate semialdehyde-forming) (BRENDA) (part 2 of 2)
Reaction: malonate semialdehyde + CoA + NADP+ = malonyl-CoA + NADPH + H+

Protein in Metallosphaera sedula: studied in [Alber 2006]
Substrates and products in Metallosphaera sedula: malonyl-CoA + NADPH + H+ -> malonate semialdehyde + coenzyme A + NADP+ [Alber 2006]
Cofactors in Metallosphaera sedula: no cofactor: NADH [Alber 2006]; NADPH [Alber 2006]
KM in Metallosphaera sedula: 0.1 mM for malonyl-CoA (pH 7.8, 65°C) [Alber 2006]
Specific activity in Metallosphaera sedula: 4.6 µmol/min/mg (pH 7.8, 65°C) [Alber 2006]
Function in Metallosphaera sedula: metabolism (the enzyme participates in the 3-hydroxypropionate/4-hydroxybutyrate cycle, an autotrophic CO2 fixation pathway found in some thermoacidophilic archaea) [Kockelkorn 2009]
Expression in Metallosphaera sedula: down-regulated (in heterotropically grown cells, activity is downregulated to 40 nmol per min and mg) [Alber 2006]; up-regulated (under autotrophic conditions, 10fold upregulation) [Alber 2006]; up-regulated (extracts of autotrophically grown cells exhibit an NADPH-dependent succinyl-CoA reductase activity of 200 nM/min*mg of soluble protein, whereas extracts of heterotrophically grown cells exhibit an activity of 10 nM/min*mg of protein) [Kockelkorn 2009]
Subunits in Metallosphaera sedula: tetramer (4 * 43000, SDS-PAGE) [Alber 2006]
Molecular weight in Metallosphaera sedula: 43000 Da (4 * 43000, SDS-PAGE) [Alber 2006]; 150000 Da (gel filtration) [Alber 2006]
pH optimum in Metallosphaera sedula: 7.8 [Alber 2006]
pH range in Metallosphaera sedula: 6.5 (half-maximal activity) [Alber 2006]; 8.5 (half-maximal activity) [Alber 2006]
Purification in Metallosphaera sedula: partly [Alber 2006]

Protein in Sulfurisphaera tokodaii DSM 16993: mcr (Q96YK1) [Demmer 2013, Lan 2015]
Substrates and products in Sulfurisphaera tokodaii DSM 16993: malonyl-CoA + NADPH + H+ -> malonate semialdehyde + CoA + NADP+ [Demmer 2013]; malonyl-CoA + NADPH + H+ -> malonate semialdehyde + CoA + NADP+ (structural analysis reveals an unexpected reaction cycle in which NADP+ and CoA successively occupy identical binding sites, proposed reaction mechanism) [Demmer 2013]; succinyl-CoA + NADPH + H+ -> succinic semialdehyde + CoA + NADP+ [Demmer 2013]

Protein in Erythrobacter dokdonensis DSW-74: A0A1A7BFR5 (Porphyrobacter dokdonensis) [Son 2020]
Natural substrates and products in Erythrobacter dokdonensis DSW-74: malonyl-CoA + NADPH + H+ -> malonate semialdehyde + CoA + NADP+ [Son 2020]
Substrates and products in Erythrobacter dokdonensis DSW-74: the bifunctional malonyl-CoA reductase catalyzes the formation of malonate semialdehyde from malonyl-CoA, and the reduction of malonate semialdehyde to 3-hydroxypropionate, cf. EC 1.1.1.298, molecular mechanism of the conversion of malonyl-CoA to 3-HP in the bacterial 3-HP pathway, substrate binding docking simulations, overview [Son 2020]

References:
[Alber 2006] Alber, B.; Olinger, M.; Rieder, A.; Kockelkorn, D.; Jobst, B.; Hägler, M.; Fuchs, G. Malonyl-coenzyme A reductase in the modified 3-hydroxypropionate cycle for autotrophic carbon fixation in archaeal Metallosphaera and Sulfolobus spp (2006), J. Bacteriol., 188, 8551-8559.
[Kockelkorn 2009] Kockelkorn, D.; Fuchs, G. Malonic semialdehyde reductase, succinic semialdehyde reductase, and succinyl-coenzyme A reductase from Metallosphaera sedula: Enzymes of the autotrophic 3-hydroxypropionate/4-hydroxybutyrate cycle in Sulfolobales (2009), J. Bacteriol., 191, 6352-6362.
[Demmer 2013] Demmer, U.; Warkentin, E.; Srivastava, A.; Kockelkorn, D.; Pötter, M.; Marx, A.; Fuchs, G.; Ermler, U. Structural basis for a bispecific NADP+ and CoA binding site in an archaeal malonyl-coenzyme A reductase (2013), J. Biol. Chem., 288, 6363-6370.
[Lan 2015] Lan, E.I.; Chuang, D.S.; Shen, C.R.; Lee, A.M.; Ro, S.Y.; Liao, J.C. Metabolic engineering of cyanobacteria for photosynthetic 3-hydroxypropionic acid production from CO2 using Synechococcus elongatus PCC 7942 (2015), Metab. Eng., 31, 163-170.
[Son 2020] Son, H.F.; Kim, S.; Seo, H.; Hong, J.; Lee, D.; Jin, K.S.; Park, S.; Kim, K.J. Structural insight into bi-functional malonyl-CoA reductase (2020), Environ. Microbiol., 22, 752-765 .